RHEA:60676: (S)-(-)-citronellol + NAD(+) = (S)-(-)-citronellal + NADH + H(+)

Participants:
- (S)-(-)-citronellol [(S)-(−)-citronellol]: CHEBI:88; formula C10H20O, charge 0; SMILES CC(C)=CCC[C@H](C)CCO
- NAD(+) [NAD(1−)]: CHEBI:57540; formula C21H26N7O14P2, charge -1; SMILES NC(=O)c1ccc[n+]([C@@H]2O[C@H](COP(=O)([O-])OP(=O)([O-])OC[C@H]3O[C@@H](n4cnc5c(N)ncnc54)[C@H](O)[C@@H]3O)[C@@H](O)[C@H]2O)c1
- (S)-(-)-citronellal [(S)-(−)-citronellal]: CHEBI:368; formula C10H18O, charge 0; SMILES CC(C)=CCC[C@H](C)CC=O
- NADH [NADH(2−)]: CHEBI:57945; formula C21H27N7O14P2, charge -2; SMILES NC(=O)C1=CN([C@@H]2O[C@H](COP(=O)([O-])OP(=O)([O-])OC[C@H]3O[C@@H](n4cnc5c(N)ncnc54)[C@H](O)[C@@H]3O)[C@@H](O)[C@H]2O)C=CC1
- H(+) [hydron]: CHEBI:15378; formula H, charge 1; SMILES [H+]
Reaction SMILES (left to right): CC(C)=CCC[C@H](C)CCO.NC(=O)C1=CC=C[N+]([C@@H]2O[C@H](COP(=O)([O-])OP(=O)([O-])OC[C@H]3O[C@@H](N4C=NC5=C4N=CN=C5N)[C@H](O)[C@@H]3O)[C@@H](O)[C@H]2O)=C1>>[H]C(=O)C[C@@H](C)CCC=C(C)C.NC(=O)C1=CN([C@@H]2O[C@H](COP(=O)([O-])OP(=O)([O-])OC[C@H]3O[C@@H](N4C=NC5=C4N=CN=C5N)[C@H](O)[C@@H]3O)[C@@H](O)[C@H]2O)C=CC1.[H+]
Status: approved, chemically balanced.
Gene Ontology function: GO:0004022 alcohol dehydrogenase (NAD+) activity
Specific form of: a primary alcohol + NAD(+) = an aldehyde + NADH + H(+) (RHEA:10736)

Enzymes curated in Swiss-Prot (1 proteins, 1 organisms):
- Tanacetum cinerariifolium (Dalmatian daisy) (Chrysanthemum cinerariifolium): ADH2, Alcohol dehydrogenase 2 (A0A2I7G3B3; physiological direction left-to-right; experimental; PMID:29122986)

Literature: PMID:29122986
